MNXR206199: reaction in the MetaNetX namespace

Reaction: 1-phosphatidyl-1D-myo-inositol 4-phosphate(3-) (MNXM1564052) [side 1] = 1-phosphatidyl-1D-myo-inositol 4-phosphate(3-) (MNXM1564052) [side 2]
Mass and charge balanced. Transport between compartments.
Compounds:
- 1-phosphatidyl-1D-myo-inositol 4-phosphate(3-) (MNXM1564052; vmhM:pail4p_hs), C11H15O16P2*2, charge -3, SMILES [*]C(=O)OC[C@H](COP(=O)([O-])O[C@H]1[C@H](O)[C@@H](O)[C@H](OP(=O)([O-])[O-])[C@@H](O)[C@H]1O)OC([*])=O

The same reaction in each source database:
- VMH PAIL4P_HStn: 1-phosphatidyl-1D-myo-inositol 4-phosphate(3-) [cytosol] => 1-phosphatidyl-1D-myo-inositol 4-phosphate(3-) [nucleus]
